6-Sulfo-D-rhamnose
KEGG compound C22507

## Properties
* Formula: C6H12O8S
* Exact mass: 244.0253
* Mol weight: 244.22

## Reactions
* 6-Sulfo-beta-D-quinovose <=> 6-Sulfo-D-rhamnose (R12996, EC 5.3.1.31)

## Cross-references
* PubChem: 497619866
